EC 3.4.21.111: aqualysin 1 (BRENDA) (part 2 of 2)
Reaction: exhibits low specificity towards esters of amino acids with small hydrophobic or aromatic residues at the P1 position
Molecular weight in Thermus aquaticus: 28000 Da (mature protein after heat treatment, SDS-PAGE) [Kim 1997, Kim 2000, Kurosaka 1996]; 38000 Da (precursor protein, SDS-PAGE) [Kim 1997, Kim 2000, Tanaka 1999a, Kurosaka 1996]; 28000 Da (SDS-PAGE) [Lin 1999]; 28000 Da (mature protein, SDS-PAGE) [Tanaka 1999a]; 28500 Da (SDS-PAGE) [Matsuzawa 1988]; 12090 Da (ProA peptide, calculated from nucleic acid sequence) [Marie-Claire 2001]; 14000 Da (ProA peptide, gel filtration) [Marie-Claire 2001]; 28350 Da (calculated) [Matsuzawa 2004]; 38000 Da (precursor with a C-terminal pro sequence from the membrane fraction of Escherichia coli cells) [Matsuzawa 2004]; 53910 Da (synthesized as a large precursor, calculated) [Matsuzawa 2004]; 28000 Da (x * 28000, SDS-PAGE) [Sakaguchi 2008a]; 28000 Da (SDS-PAGE, mature aqualysin I) [Sakaguchi 2008b]; 80000 Da (SDS-PAGE, maltose binding protein-proaqualysin I fusion protein) [Sakaguchi 2008b]
pH optimum in Thermus aquaticus: 10-11.5 [Green 1993]; 10 [Matsuzawa 1988, Matsuzawa 2004]; 8 (wild type) [Sakaguchi 2008a]; 7.5 (assay at) [Sakaguchi 2008b, Sakaguchi 2014]
pH range in Thermus aquaticus: 7.5-10.4 [Matsuzawa 2004]
Temperature optimum in Thermus aquaticus: 70-80 °C [Green 1993]; 80 °C [Lin 1999, Kurosaka 1996]; 75-95 °C [Tanaka 1998b]; 70 °C (in the absence of Ca2+) [Matsuzawa 1988]; 80 °C (in the presence of Ca2+) [Matsuzawa 1988]; 80 °C (in the presence of 1 mM CaCl2, which stabilizes the enzyme) [Matsuzawa 2004]; 80 °C (P5N and P7I mutant, decrease of activity at higher temperatures) [Sakaguchi 2007]; 80-100 °C (wild type enzyme fully active) [Sakaguchi 2007]; 100 °C (P240N and P268T mutant) [Sakaguchi 2007]; 90 °C (wild type and mutant enzymes with lower activity of the mutant enzymes) [Sakaguchi 2008a]; 40 °C (assay at) [Sakaguchi 2008b, Sakaguchi 2014]; 65 °C [Verbauwhede 2018]
Temperature range in Thermus aquaticus: 40-80 °C [Matsuzawa 2004]; 40-100 °C (activity curves given for wild type and all mutant enzymes, no differences in activity from 40-60°C) [Sakaguchi 2007]; 30-90 °C (temperature-dependence of the activity of the wild-type and mutant enzymes, overview) [Sakaguchi 2014]; 65 °C (decrease in activity above) [Verbauwhede 2018]
pI in Thermus aquaticus: 9 (pI-value above pH 9-10) [Matsuzawa 1988]
Thermal stability in Thermus aquaticus: 80 °C (stable in presence of 1 mM Ca2+, after gel filtration to remove free Ca2+ the enzyme still binds Ca2+ but is no longer stable, La3+, Sr2+, Nd3+ and Tb3+ stabilize the enzyme) [Lin 1999]; 80 °C (rapid inactivation in absence of Ca2+) [Lin 1997]; 90 °C (half-life of wild-type and N219S mutant: 120 min, half-life of N219T mutant: 60 min in presence of Ca2+) [Lin 1997]; 70 °C (80% activity after 30 min) [Tanaka 1998b]; 80 °C (Sr2+ and Ca2+ stabilize the enzyme to heat treatment) [Matsuzawa 1988]; 90 °C (presence of Ca2+, 40% activity after 30 min) [Matsuzawa 1988]; 95 °C (presence of Ca2+, 25% activity after 30 min) [Matsuzawa 1988]; 70 °C (P7I mutant is less thermostable than the wild type enzyme and other mutants in the study, complete loss of activity upon 2 h incubation at 70°C, half life: 60 min) [Sakaguchi 2007]; 70 °C (wild type and P240N mutant retain 60% of activity after 2 h incubation at 60°C) [Sakaguchi 2007]; 70-80 °C (P268T mutant almost as stable as the wild type enzyme) [Sakaguchi 2007]; 75.7 °C (transition temperature of the P7I mutant enzyme) [Sakaguchi 2007]; 80 °C (P5N mutant much more thermolabile than the wild type enzyme, half life at 80°C: 25 min) [Sakaguchi 2007]; 80 °C (P7I mutant is less thermostable than the wild type enzyme and other mutants in the study, half life: 10 min) [Sakaguchi 2007]; 83.5 °C (transition temperature of the P5N mutant enzyme) [Sakaguchi 2007]; 86.5 °C (transition temperature of the P268T mutant enzyme) [Sakaguchi 2007]; 90 °C (half life of P268T mutant: 30 min) [Sakaguchi 2007]; 90 °C (P5N mutant much more thermolabile than the wild type enzyme, half life at 80°C: 15 min) [Sakaguchi 2007]; 90 °C (wild type and P240N mutant retain 50% of activity after 45 min incubation at 90°C) [Sakaguchi 2007]; 91.8 °C (transition temperature of the P240N mutant enzyme) [Sakaguchi 2007]; 94 °C (transition temperature of the wild type enzyme) [Sakaguchi 2007, Sakaguchi 2008a]; 100 °C (half of the activity of the P268T mutant is lost within a few min) [Sakaguchi 2007]; 100 °C (wild type and P240N mutant retain 50% of activity after 5 min incubation at 100°C) [Sakaguchi 2007]; 86.7 °C (transition temperature of the C194S mutant) [Sakaguchi 2008a]; 86.9 °C (transition temperature of the C99S/C194S mutant) [Sakaguchi 2008a]; 89.8 °C (transition temperature of the C99S mutant) [Sakaguchi 2008a]; 90 °C (half life of wild type enzyme: 45 min, half life of C194S and C99S/C194S mutant enzymes: 10 min) [Sakaguchi 2008a]
Thermal stability in Thermus aquaticus: 100 °C (10 min incubation, wild type retains 40% of activity, complete loss of activity of the C194S and C99S/C194S mutant enzymes) [Sakaguchi 2008a]; significance of salt bridges in the thermal stability of the enzyme, overview [Sakaguchi 2014]; 70-80 °C (0-120 min, pH 6.0, different stabilities of wild-type and mutant enzymes at 70-80°C, inactivations, overview. The inactivation mechanism of enzyme mutant D212N at 80°C may be different from that of enzyme mutants D17N and E237Q at 70°C) [Sakaguchi 2014]
Stability in Thermus aquaticus: stable towards denaturing reagents such as 2.5% Tween-20, 4M guanidine HCl or 4M urea [Tanaka 1998b]; stable to denaturing reagents like 7M urea, 6M guanidine/HCl and 1% SDS [Matsuzawa 1988]; stable against 2 M urea and 2 M guanidine hydrochloride [Kwon 1988]
Organic solvents in Thermus aquaticus: DMSO (10% DMSO alters the substrate specificity of the enzyme, solvent may take part in the substrate recognition of the enzyme) [Tanaka 1999a]
Crystal structure in Thermus aquaticus: hanging and sitting drop vapor diffusion method [Green 1993]; crystal structure analysis, overview [Sakaguchi 2014]
Cloning in Thermus aquaticus: mutant with deletion of the C-terminal pro-sequence, expressed in Saccharomyces cerevisiae [Kim 1997]; C-terminal deletion mutant, expressed in Escherichia coli [Kim 2000]; expression in Pichia pastoris [Tanaka 1999a]; ProA peptide [Marie-Claire 2001]; expression in Escherichia coli [Kurosaka 1996]; expression in Escherichia coli and Thermus thermophilus [Matsuzawa 2004]; wild type and mutant proteins expressed in Escherichia coli TG1 [Sakaguchi 2007, Sakaguchi 2008a]; expressed in Escherichia coli as a maltose biding protein-proaqualysin I fusion protein [Sakaguchi 2008b]; DNAa and amino acid sequence determination and analysis, comparisons of primary structures, expression of wild-type and mutant enzymes fused to the maltose binding protein in Escherichia coli stain TG1, subcloning in Escherichia coli strains DH5alpha and MV1184 [Sakaguchi 2014]
Purification in Thermus aquaticus: homogeneity [Green 1993]; disulfide-containing chymotryptic peptides [Kwon 1988]; ProA peptide [Marie-Claire 2001]; 38000 Da precursor protein [Kurosaka 1996]; recombinant enzyme from Escherichia coli cells harboring an expression plasmid using the tac promoter by cation-exchange chromatography, larger scale production by using bacteriophage T7 RNA polymerase/promoter [Matsuzawa 2004]; recombinant proteins [Sakaguchi 2007, Sakaguchi 2008a]; using hydrophobic chromatography ad cation-exchange-chromatography [Sakaguchi 2008b]
Application in Thermus aquaticus: C-terminal pro sequence of the enzyme functions as an intramolecular chaperone that stabilizes the partially unfolded structure of the protease domain, and thereby facilitates its secretion [Matsuzawa 2004]; biotechnology (a maltose biding protein (MBP)-fused proaqualysin I expression plasmid is developed in which MBP is attached to the N-terminus of proaqualysin I. MBP appears effectively to suppress the folding-promoting activity of the N-terminal propeptide when the bacteria are grown at 30°C, leading to a massive accumulation of fusion aqualysin I precursor. The precursor is converted efficiently to mature aqualysin I by heat treatment at 70°C. By analyzing the product it is confirmed that aqualysin I is initially expressed as a whole fusion protein and then processed autocatalytically) [Sakaguchi 2008b]; food industry (presence of aqualysin 1 in bread dough has no impact on the specific bread volume and only limited impact on hardness, cohesiveness, springiness, resilience and chewiness, but impacts bread crumb coherence. Aualysin in dough is inhibited by wheat endogenous serine peptidase inhibitors during dough mixing and fermentation and starts hydrolyzing gluten proteins during baking above 80°C) [Verbauwhede 2018]; food industry (the level of protein extractable in sodium dodecyl sulfate containing medium under non-reducing conditions from wheat dough decreases upon heating to a lesser extent when aqualysin is used than in control experiments. The higher level is caused by the release by Aq1 of peptides from the repetitive gluten protein domains during baking. The resultant thermoset gluten network in bread crumb is mainly made up by protein from non-repetitive gluten domains) [Verbauwhede 2019]
Names used in Thermus aquaticus: S08.051 (Merops ID) [Marie-Claire 2001]; aqualysin I [Sakaguchi 2007, Sakaguchi 2008a, Sigurdardottir 2009, Sakaguchi 2008b, Sakaguchi 2014]; AQN [Sakaguchi 2014]; Aq1 [Verbauwhede 2018]

Protein in Thermus aquaticus YT-1: YT-1 [Green 1993, Kim 2000, Lin 1999, Tanaka 1998c, Tanaka 1998d, Tanaka 1999a, Matsuzawa 1988, Kwon 1988]; studied in [Matsuzawa 2004, Sakaguchi 2007, Sakaguchi 2008a]; pstI (P08594) [Sakaguchi 2014]
Substrates and products in Thermus aquaticus YT-1: casein + H2O -> ? [Green 1993, Sakaguchi 2007, Sakaguchi 2008a]; N-benzyloxycarbonyl-L-leucyl-4-nitrophenyl ester + H2O -> N-benzyloxycarbonyl-L-leucine + 4-nitrophenol [Green 1993]; N-succinyl-Ala-Ala-Pro-Phe-4-nitroanilide + H2O -> N-succinyl-Ala-Ala-Pro-Phe + 4-nitroaniline [Lin 1999, Tanaka 1998c, Tanaka 1998d, Sakaguchi 2007, Sakaguchi 2008a, Sakaguchi 2014]; N-succinyl-Phe-Nle-Ala-4-nitroanilide + H2O -> N-succinyl-Phe-Nle-Ala + 4-nitroaniline [Tanaka 1998c, Tanaka 1998d]; enzyme has 3 subsites S1, S2 and S3 in its substrate binding site. S1 site prefers alanine and phenylalanine, S2 site prefers alanine and norleucine, S3 site prefers phenylalanine and isoleucine [Tanaka 1998d]; N-succinyl-Ala-Ala-Ala-4-nitroanilide + H2O -> N-succinyl-Ala-Ala-Ala + 4-nitroaniline [Tanaka 1998d, Tanaka 1999a]; N-succinyl-Phe-Ala-Ala-4-nitroanilide + H2O -> N-succinyl-Phe-Ala-Ala + 4-nitroaniline [Tanaka 1998d, Tanaka 1999a]; chromogenic succinyl-tripeptide-4-nitroanilide + H2O -> ? [Tanaka 1999a]; N-succinyl-Ile-Val-Ala-4-nitroanilide + H2O -> N-succinyl-Ile-Val-Ala + 4-nitroaniline [Tanaka 1999a]; preferentially hydrolyzes the ester bond of an alanine ester, but also shows relatively strong activity toward Gly, Trp, Phe and Tyr esters [Matsuzawa 1988]; N-succinyl-Ala-Ala-Ala-4-nitroanilide + H2O -> N-succinyl-Ala-Ala-Ala + 4-nitroaniline (synthetic substrate for elastase) [Matsuzawa 1988]; oxidized insulin chain B + H2O -> ? (cleavage sites are not specific) [Matsuzawa 1988]; elastin-orcein + H2O -> ? (at 40°C, pH 7.5) [Matsuzawa 2004]; Hammarsten casein + H2O -> ? (at 70°C, pH 7.5-10.4) [Matsuzawa 2004]; exhibits specificity toward ester of amino acids with small haydrophobic or aromatic residues in P1 [Matsuzawa 2004]; oxidized insulin chain B + H2O -> ? (at 40°C, pH 7.5) [Matsuzawa 2004]; Suc-Ala-Ala-Pro-Phe-p-nitroanilide + H2O -> Suc-Ala-Ala-Pro-Phe + p-nitroaniline (at 40°C, pH 7.5) [Matsuzawa 2004]

Protein in Thermus thermophilus: studied in [Lee 1994]
Substrates and products in Thermus thermophilus: casein + H2O -> ? [Lee 1994]
Molecular weight in Thermus thermophilus: 28000 Da (SDS-PAGE) [Lee 1994]
Temperature optimum in Thermus thermophilus: 70 °C (assay at) [Lee 1994]
Cloning in Thermus thermophilus: wild-type and C-terminal deletion mutants [Lee 1994]

References:
[Green 1993] Green, P.R.; Oliver, J.D.; Strickland, L.C.; Toerner, D.R.; Matsuzawa, H.; Ohta, T. Purification, crystallization and preliminary X-ray investigation of aqualysin I, a heat-stable serine protease (1993), Acta Crystallogr. Sect. D, D49, 349-352.
[Kim 1997] Kim, D.W.; Lin, S.J.; Morita, S.; Terada, I.; Matsuzawa, H. A carboxy-terminal pro-sequence of aqualysin I prevents proper folding of the protease domain on its secretion by Saccharomyces cerevisiae (1997), Biochem. Biophys. Res. Commun., 231, 535-539.
[Kim 2000] Kim, D.W.; Matsuzawa, H. Requirement for the COOH-terminal pro-sequence in the translocation of aqualysin I across the cytoplasmic membrane in Escherichia coli (2000), Biochem. Biophys. Res. Commun., 277, 216-220.
[Lin 1999] Lin, S.J.; Yoshimura, E.; Sakai, H.; Wakagi, T.; Matsuzawa, H. Weakly bound calcium ions involved in the thermostability of aqualysin I, a heat-stable subtilisin-type protease of Thermus aquaticus YT-1 (1999), Biochim. Biophys. Acta, 1433, 132-138.
[Lin 1997] Lin, S.J.; Kim, D.W.; Ryugo, Y.; Wakagi, T.; Matsuzawa, H. Increase of the protease activity of aqualysin I, a thermostable serine protease, by replacing Asn219 near the catalytic residue Ser222 (1997), Biosci. Biotechnol. Biochem., 61, 718-719.
[Tanaka 1998b] Tanaka, T.; Matsuzawa, H.; Ohta, T. Stability of thermostable enzyme, aqualysin I; a subtilisin-type serine protease from Thermus aquaticus YT-1 (1998), Biosci. Biotechnol. Biochem., 62, 1806-1808.
[Tanaka 1998c] Tanaka, T.; Matsuzawa, H.; Kojima, S.; Kumagai, I.; Miura, K.; Ohta, T. P1 specificity of aqualysin I (a subtilisin-type serine protease) from Thermus aquaticus YT-1, using P1-substituted derivatives of Streptomyces subtilisin inhibitor (1998), Biosci. Biotechnol. Biochem., 62, 2035-2038.
[Tanaka 1998d] Tanaka, T.; Matsuzawa, H.; Ohta, T. Substrate specificity of aqualysin I, a bacterial thermophilic alkaline serine protease from Thermus aquaticus YT-1: comparison with proteinase K, subtilisin BPN' and subtilisin Carlsberg (1998), Biosci. Biotechnol. Biochem., 62, 2161-2165.
[Tanaka 1999a] Tanaka, T.; Matsuzawa, H.; Ohta, T. Substrate specificity of aqualysin I altered by an organic solvent, DMSO (1999), Biosci. Biotechnol. Biochem., 63, 446-448.
[Matsuzawa 1988] Matsuzawa, H.; Tokugawa, K.; Hamaoki, M.; Mizoguchi, M.; Taguchi, H.; Terada, I.; Kwon, S.T.; Ohta, T. Purification and characterization of aqualysin I (a thermophilic alkaline serine protease) produced by Thermus aquaticus YT-1 (1988), Eur. J. Biochem., 171, 441-447.
[Lee 1994] Lee, Y.C.; Koike, H.; Taguchi, H.; Ohta, T.; Matsuzawa, H. Requirement of a COOH-terminal pro-sequence for the extracellular secretion of aqualysin I (a thermophilic subtilisin-type protease) in Thermus thermophilus (1994), FEMS Microbiol. Lett., 120, 69-74.
[Kwon 1988] Kwon, S.T.; Matsuzawa, H.; Ohta, T. Determination of the positions of the disulfide bonds in aqualysin I (a thermophilic alkaline serine protease) of Thermus aquaticus YT-1 (1988), J. Biochem., 104, 557-559.
[Marie-Claire 2001] Marie-Claire, C.; Yabuta, Y.; Suefuji, K.; Matsuzawa, H.; Shinde, U. Folding pathway mediated by an intramolecular chaperone: the structural and functional characterization of the aqualysin I propeptide (2001), J. Mol. Biol., 305, 151-165.
[Kurosaka 1996] Kurosaka, K.; Ohta, T.; Matsuzawa, H. A 38 kDa precursor protein of aqualysin I (a thermophilic subtilisin-type protease) with a C-terminal extended sequence: its purification and in vitro processing (1996), Mol. Microbiol., 20, 385-389.
[Matsuzawa 2004] Matsuzawa, H. Aqualysin I (2004), Handbook of Proteolytic Enzymes (Barrett, A. J. , Rawlings, N. D. , Woessner, J. F. , Eds. ) Academic Press, 2, 1799-1800.
[Sakaguchi 2007] Sakaguchi, M.; Matsuzaki, M.; Niimiya, K.; Seino, J.; Sugahara, Y.; Kawakita, M. Role of proline residues in conferring thermostability on aqualysin I (2007), J. Biochem., 141, 213-220.
[Sakaguchi 2008a] Sakaguchi, M.; Takezawa, M.; Nakazawa, R.; Nozawa, K.; Kusakawa, T.; Nagasawa, T.; Sugahara, Y.; Kawakita, M. Role of disulfide bonds in a thermophilic serine protease aqualysin I from Thermus aquaticus YT-1 (2008), J. Biochem., 143, 625-632.
[Sigurdardottir 2009] Sigurdardottir, A.G.; Arnorsdottir, J.; Thorbjarnardottir, S.H.; Eggertsson, G.; Suhre, K.; Kristjansson, M.M. Characteristics of mutants designed to incorporate a new ion pair into the structure of a cold adapted subtilisin-like serine proteinase (2009), Biochim. Biophys. Acta, 1794, 512-518.
[Sakaguchi 2008b] Sakaguchi, M.; Niimiya, K.; Takezawa, M.; Toki, T.; Sugahara, Y.; Kawakita, M. Construction of an expression system for aqualysin I in Escherichia coli that gives a markedly improved yield of the enzyme protein (2008), Biosci. Biotechnol. Biochem., 72, 2012-2018.
[Sakaguchi 2014] Sakaguchi, M.; Osaku, K.; Maejima, S.; Ohno, N.; Sugahara, Y.; Oyama, F.; Kawakita, M. Highly conserved salt bridge stabilizes a proteinase K subfamily enzyme, Aqualysin I, from Thermus aquaticus YT-1 (2014), AMB Express, 4, 59.
[Verbauwhede 2018] Verbauwhede, A.E.; Lambrecht, M.A.; Fierens, E.; Hermans, S.; Shegay, O.; Brijs, K.; Delcour, J.A. Thermo-reversible inhibition makes aqualysin 1 from Thermus aquaticus a potent tool for studying the contribution of the wheat gluten network to the crumb texture of fresh bread (2018), Food Chem., 264, 118-125 .
[Verbauwhede 2019] Verbauwhede, A.; Lambrecht, M.; Fierens, E.; Shegay, O.; Brijs, K.; Delcour, J. Impact of aqualysin 1 peptidase from Thermus aquaticus on molecular scale changes in the wheat gluten network during bread baking (2019), Food Chem., 295, 599-606 .